A logical model (Homo sapiens)

- SHC3: level 1 if sa818 = 1; otherwise 0
   inputs: SHC (activates)
- SHC2: level 1 if sa818 = 1; otherwise 0
   inputs: SHC (activates)
- SHC1: level 1 if sa818 = 1; otherwise 0
   inputs: SHC (activates)
- CAS_phosphorylated_phosphorylated: level 1 if csa14 = 1; otherwise 0
   inputs: FAK1-SRC complex_complex (activates)
   CCK2R_p130CAS PMID:11181948, PMID: 14667936 cell type: Colo 320 cells Gastrin stimulates phosphorylation of p130CAS in time and concentration dependent manner. PMID: 10354709
- Paxillin_phosphorylated_phosphorylated: level 1 if csa64 = 1; otherwise 0
   inputs: FAK1-SRC-p190GEF complex_complex (activates)
   CCK2R_Paxillin PMID: 11181948 PMID: 7794806 cell type: Rat1 cells gastrin induce phosphorylation of p125FAK and paxillin PMID: 14667936 cell type:Colo320 Gastrin stimulates phosphorylation of Paxillin at Y31 CCK2R_p125FAK complex_Paxillin PMID: 21224360 cell type: DLD-1 gastrin stimulated FAK-Paxillin signalling is mediated by p190RhoGEF which binds to FAK and regulate Paxillin phosphorylation at Y31
- RHOA-GDP: level 1 if (sa126 = 1 or sa847 = 1) and sa133 = 1; otherwise 0
   inputs: RHOA-GTP (activates), GAP (activates), ARHGAP4 (activates)
   CCK1R_ARHGAP4_RhoA PMID: 19940064 Mouse pancreatic acinar cells.
- LARG: level 1 if csa77 = 1; otherwise 0
   inputs: G_alpha_ _q complex_complex (activates)
- RAC1-GDP: level 1 if (sa126 = 1 or sa850 = 1) and sa129 = 1; otherwise 0
   inputs: RAC1-GTP (activates), GAP (activates), RGS2_CELL (sa850) (activates)
   CCK1R_RGS-2 PMID: 19940064 Cell type: Mouse pancreatic acinar cells.
- RAC1-GTP: level 1 if (sa123 = 1 or sa22 = 1 or csa56 = 1 or csa77 = 1) and sa125 = 1; otherwise 0
   inputs: RAC1-GDP (activates), GEF_CELL (sa123) (activates), CCK2R_phosphorylated_phosphorylated_phosphorylated_phosphorylated_phosphorylated_phosphorylated_phosphorylated_phosphorylated_phosphorylated_phosphorylated_phosphorylated_phosphorylated_CELL (sa22) (activates), G_alpha_13_complex (activates), G_alpha_ _q complex_complex (activates)
   CCK2R_Rac1 PMID: 15331357 cell type: AR42J PMID: 18565785 CCK1R_Galphaq_Rac1 PMID: 19940064 Cell type: Mouse pancreatic acinar cells. CCK1R_Galpha13_Rac1 PMID: 19940064 Cell type: Mouse pancreatic acinar cells.
- RHOA-GTP: level 1 if (sa124 = 1 or csa56 = 1 or csa78 = 1) and sa120 = 1; otherwise 0
   inputs: RHOA-GDP (activates), LARG (activates), G_alpha_13_complex (activates), HRAS-GTP_complex (activates)
   CCK2R_RhoA PMID: 12105855 cell type: AGS cells CCK2R_Ras_Rho PMID: 15331357 cell type: AR42J It is possible that gastrin might activate Akt through the sequential activation of Ras, Rho, and Cdc42 as reported in other cell types. PMID: 18565785 PMID: 19074642 Gq_LARG_RhoA activation PMID: 12024019 (NIH3T3 cells) PMID: 12771155 Gq mediate activation of RhoA by LARG independent of PLC beta. CCK1R_Galpha13_RhoA PMID: 19940064 Cell type: Mouse pancreatic acinar cells.
- CDC42-GDP: level 1 if sa135 = 1 and sa126 = 1; otherwise 0
   inputs: CDC42-GTP (activates), GAP (activates)
- CDC42-GTP: level 1 if (sa132 = 1 or sa22 = 1 or csa78 = 1) and sa134 = 1; otherwise 0
   inputs: CDC42-GDP (activates), GEF_CELL (sa132) (activates), CCK2R_phosphorylated_phosphorylated_phosphorylated_phosphorylated_phosphorylated_phosphorylated_phosphorylated_phosphorylated_phosphorylated_phosphorylated_phosphorylated_phosphorylated_CELL (sa22) (activates), HRAS-GTP_complex (activates)
   CCK2R_Ras_Cdc42 PMID: 15331357 cell type: AR42J It is possible that gastrin might activate Akt through the sequential activation of Ras, Rho, and Cdc42 as reported in other cell types. PMID: 18565785
- ROCK1_phosphorylated_phosphorylated: level 1 if sa133 = 1; otherwise 0
   inputs: RHOA-GTP (activates)
   CCK2R_Rho_ROCK PMID: 17936584 cell type:IMGE-5
- PAK1_phosphorylated: level 1 if (sa135 = 1 or sa129 = 1) and sa136 = 1 or sa136 = 1 and csa20 = 1; otherwise 0
   inputs: PAK1 (activates), CDC42-GTP (activates), RAC1-GTP (activates), PI3K Class I_complex (activates)
   CCK2R_PAK1 PMID: 17936584 cell type:IMGE-5 Gamide significantly increased the activity of PAK by increasing its autophosphorylation. PMID: 18565785
- Apoptosis_phenotype: level 1 if sa860 = 1 or sa995 = 1 or sa994 = 1; otherwise 0
   inputs: Caspase-3 (activates), FOXO3_phosphorylated_phosphorylated_phosphorylated (activates), FOXO1_phosphorylated_phosphorylated_phosphorylated (activates)
   CCK2R_apoptosis PMID: 18565785 PMID: 17936584 cell type:IMGE-5 CCK2R_Bcl-2_antiapoptosis PMID: 12674216 cell type: KATOIII PMID: 15351698 cell type: AR42J
- BCL2_CELL: level 1 if csa16 = 1; otherwise 0
   inputs: BAD/BCL2_br_heterodimer_complex_Mitochondria (csa16) (activates)
   PMID: 10611223
- BCL2_Mitochondria: level 1 if sa145 = 1; otherwise 0
   inputs: BCL2_CELL (activates)
- BAD_phosphorylated_phosphorylated_CELL (sa149): level 1 if csa16 = 1; otherwise 0
   inputs: BAD/BCL2_br_heterodimer_complex_Mitochondria (csa16) (activates)
   PMID: 10611223
- Migration_phenotype_CELL (sa151): level 1 if csa15 = 1 or sa119 = 1 or csa14 = 1; otherwise 0
   inputs: CAS-CRK complex_complex (activates), Paxillin_phosphorylated_phosphorylated (activates), FAK1-SRC complex_complex (activates)
- JAK2_phosphorylated_phosphorylated_phosphorylated: level 1 if csa77 = 1; otherwise 0
   inputs: G_alpha_ _q complex_complex (activates)
   CCK2R_Gq_JAK2 PMID: 15640156 cell type: AR42J, ElasCCK2 mice, COS-7 Gastrin-CCK2R activates JAK2 via Gq. PMID:15530849 cell type: IEC6 cells JAK2 is involved in gastrin-mediated signaling through PI 3-K CCK1R_STAT3 PMID: 22010007 Cell type: Rat pancreatic acinar cells CCK1R activation results in Y705 phosphorylation of STAT3 and nuclear translocation, most likely mediated by JAK2.
- IRS1_phosphorylated_CELL (sa154): level 1 if sa95 = 1; otherwise 0
   inputs: SRC_br_@G_alpha_q_phosphorylated_phosphorylated (activates)
   Gastrin_Src_IRS-1 PMID: 10400698 cell type: CHO cells Gastrin stimulates phosphorylation of IRS-1 via c-Src.
- PI3,4,5-P3_simple_molecule: level 1 if sa160 = 1 and csa19 = 1; otherwise 0
   inputs: PI4,5-P2_simple_molecule (activates), IRS1 / PI3K association_complex (activates)
   PMID: 12829245
- PI4,5-P2_simple_molecule: level 1 if sa159 = 1 and sa158 = 1; otherwise 0
   inputs: PI3,4,5-P3_simple_molecule (activates), PTEN (activates)
   PMID: 12829245
- PDPK1_phosphorylated_CELL (sa162): level 1 if sa163 = 1 and sa159 = 1; otherwise 0
   inputs: PDPK1_phosphorylated_CELL (sa163) (activates), PI3,4,5-P3_simple_molecule (activates)
   12829245
- Protein synthesis_phenotype: level 1 if sa167 = 1 or sa170 = 1; otherwise 0
   inputs: EIF4E (activates), RPS6_phosphorylated (activates)
   Gastrin_protein synthesis PMID: 10583395 cell type: ElasCCK2 pancreatic acini Gastrin mediated protein synthesis involves PI3K and p70RSK validated by specific inhibitors (Wortmannin and rapamycin) Gastrin_protein synthesis PMID: 10583395 cell type: ElasCCK2 pancreatic acini Gastrin mediated protein synthesis involves PI3K and p70RSK validated by specific inhibitors (Wortmannin and rapamycin)
- EIF4E: level 1 if csa27 = 1 and csa25 = 1; otherwise 0
   inputs: 4E-BP1/EIF4E complex_complex (activates), mTORC1 complex_complex_CELL (csa25) (activates)
   CCK2R_4E-BP phosphorylation PMID: 9619831 cell type: AR42J cells PMID: 19339977
- 4E-BP1_phosphorylated: level 1 if csa27 = 1 and csa25 = 1; otherwise 0
   inputs: 4E-BP1/EIF4E complex_complex (activates), mTORC1 complex_complex_CELL (csa25) (activates)
   CCK2R_4E-BP phosphorylation PMID: 9619831 cell type: AR42J cells PMID: 19339977
- RPS6_phosphorylated: level 1 if sa171 = 1; otherwise 0
   inputs: p70S6K1_phosphorylated (activates)
   CCK2R_p70S6K1_S6 PMID: 9299479 cell type: AR42J cells
- p70S6K1_phosphorylated: level 1 if csa25 = 1; otherwise 0
   inputs: mTORC1 complex_complex_CELL (csa25) (activates)
   CCK2R_PI3K_AKT_p70S6K PMID: 9299479 cell type: AR42J gastrin activates enzymatic activity of p70RSK via PI3K.Both wortmannin and rapamycin blocks the kinase activity of p70RSK. CCK1R_p70S6K PMID: 9252447 cell type: Rat pancreatic acinar cells
- PRAS40: level 1 if sa176 = 1; otherwise 0
   inputs: PRAS40_phosphorylated_phosphorylated_phosphorylated_phosphorylated (activates)
   PMID: 19339977
- RHEB-GTP: level 1 if sa177 = 1 and sa996 = 1; otherwise 0
   inputs: RHEB-GDP (activates), GEF_CELL (sa996) (activates)
   PMID: 19339977
- PRAS40_phosphorylated_phosphorylated_phosphorylated_phosphorylated: level 1 if (csa21 = 1 or csa25 = 1 or csa28 = 1) and sa173 = 1; otherwise 0
   inputs: PRAS40 (activates), AKT1-PIP3_complex_CELL (csa21) (activates), mTORC1 complex_complex_CELL (csa25) (activates), mTORC2 complex_complex (activates)
   PMID: 19339977
- RHEB-GDP: level 1 if sa174 = 1; otherwise 0
   inputs: RHEB-GTP (activates)
   PMID: 19339977
- STAT3_phosphorylated_phosphorylated_CELL (sa180): level 1 if sa152 = 1; otherwise 0
   inputs: JAK2_phosphorylated_phosphorylated_phosphorylated (activates)
   CCK2R_JAK2_STAT3 PMID: 15640156 cell type: AR42J, ElasCCK2 mice, COS-7 Gastrin-CCK2R activates JAK2 via Gq.STAT3 is activated by phosphorylation in response to gastrin and translocate from cytoplasm to nucleus. CCK2R_STAT3 PMID:15530849 cell type: IEC6 cells
- E-cadherin_CELL (sa182): level 1 if csa29 = 1 and sa139 = 1; otherwise 0
   inputs: E-cadherin/_beta_-catenin_complex (activates), PAK1_phosphorylated (activates)
   CCK2R_PAK1_Beta-catenin PMID: 18515095 cell type: IMGE-5 cells Mutant PAK1 blocks gastrin stimulated dissociation of beta catenin from E-cadherin
- _beta_-catenin_CELL (sa183): level 1 if csa29 = 1 and sa139 = 1; otherwise 0
   inputs: E-cadherin/_beta_-catenin_complex (activates), PAK1_phosphorylated (activates)
   CCK2R_PAK1_Beta-catenin PMID: 18515095 cell type: IMGE-5 cells Mutant PAK1 blocks gastrin stimulated dissociation of beta catenin from E-cadherin
- _beta_-catenin_CELL (sa185): level 1 if sa183 = 1 or sa191 = 1; otherwise 0
   inputs: _beta_-catenin_CELL (sa183) (activates), _beta_-catenin_CELL (sa191) (activates)
   PMID: 18515095 PMID: 18515095
- E-cadherin_CELL (sa192): level 1 if sa194 = 1; otherwise 0
   inputs: E-cadherin_rna (activates)
- E-cadherin_rna: level 1 if sa197 = 0; otherwise 0
   inputs: SNAI1_phosphorylated (inhibits)
   CCK2R_SNAIL_E-cadherin PMID: 18515095 cell type: IMGE-5 cells
- SNAI1_phosphorylated: level 1 if sa189 = 1 and sa198 = 1 or sa189 = 1 and sa139 = 1; otherwise 0
   inputs: SNAI1 (activates), GSK3_beta__phosphorylated (activates), PAK1_phosphorylated (activates)
   CCK2R_GSK3beta_SNAIL PMID: 20637111 cell type: AGS-E cell Gastrin phosphorylates GSK3 beta at S9 and increases overexpression of SNAIL. CCK2R_PAK1_SNAIL PMID: 18515095 cell type: IMGE-5 PMID: 15833848
- GSK3_beta__phosphorylated: level 1 if sa199 = 1 and sa139 = 1; otherwise 0
   inputs: GSK3_beta_ (activates), PAK1_phosphorylated (activates)
   CCK2R_PAK1_GSK3-beta PMID: 18515095 cell type:IMGE-5 PMID: 20637111 cell type: AGS-E Gastrin phosphorylates GSK3 beta at S9
- MAPK1_phosphorylated_phosphorylated: level 1 if sa205 = 1 or sa204 = 1; otherwise 0
   inputs: MAP2K2_phosphorylated_phosphorylated (activates), MAP2K1_phosphorylated_phosphorylated (activates)
   CCK2R_MAPK PMID: 9230117 cell type: AR42J cells CCK2R_MAPK PMID: 12488236 cell type: AGS PMID: 9324163 cell type: AR42J,CHO CCK2R_ERK1/2 PMID: 12239223 cell type: RIE PMID: 15153424
- MAPK3_phosphorylated_phosphorylated: level 1 if sa204 = 1 or sa205 = 1; otherwise 0
   inputs: MAP2K1_phosphorylated_phosphorylated (activates), MAP2K2_phosphorylated_phosphorylated (activates)
   CCK2R_MAPK PMID: 9230117 cell type: AR42J cells CCK2R_MAPK PMID: 12488236 cell type: AGS PMID: 9324163 cell type: AR42J,CHO CCK2R_ERK1/2 PMID: 12239223 cell type: RIE PMID: 15153424 PMID: 16816139
- MAP2K1_phosphorylated_phosphorylated: level 1 if sa686 = 1 or sa247 = 1 or sa246 = 1; otherwise 0
   inputs: RAF1_phosphorylated_phosphorylated_phosphorylated_phosphorylated_phosphorylated_phosphorylated_phosphorylated_phosphorylated (activates), A-Raf_CELL (sa247) (activates), B-Raf_CELL (sa246) (activates)
   CCK2R_MAPK PMID: 9230117 cell type: AR42J cells PMID: 12488236 cell type: AGS PMID: 9324163 cell type: AR42J,CHO PMID: 15153424 CCK2R_MEK PMID: 12239223 cell type: RIE PMID: 16816139 CCK1R_MEK PMID: 7611406,PMID: 9374631 cell type: rat pancreatic acinar cells A-RAF and B-RAF activates MEK1
- MAP2K2_phosphorylated_phosphorylated: level 1 if sa686 = 1; otherwise 0
   inputs: RAF1_phosphorylated_phosphorylated_phosphorylated_phosphorylated_phosphorylated_phosphorylated_phosphorylated_phosphorylated (activates)
   CCK2R_MAPK PMID: 9230117 cell type: AR42J cells PMID: 12488236 cell type: AGS PMID: 9324163 cell type: AR42J,CHO CCK2R_MEK PMID: 12239223 cell type: RIE PMID: 15153424 PMID: 16816139 CCK1R_MEK PMID: 7611406 cell type: rat pancreatic acinar cells
- RSK1/2_phosphorylated_phosphorylated_phosphorylated: level 1 if sa217 = 1; otherwise 0
   inputs: MAPK1/3_phosphorylated_phosphorylated_CELL (activates)
   PMID:18813292 CCK1R_MAPK1_RSK PMID: 9124559 cell type: rat pancreatic acini
- RSK1/2_phosphorylated_phosphorylated_phosphorylated_phosphorylated: level 1 if sa211 = 1; otherwise 0
   inputs: RSK1/2_phosphorylated_phosphorylated_phosphorylated (activates)
   PMID:18813292
- RSK1/2_phosphorylated_phosphorylated_phosphorylated_phosphorylated_phosphorylated: level 1 if sa212 = 1 and sa213 = 1; otherwise 0
   inputs: RSK1/2_phosphorylated_phosphorylated_phosphorylated_phosphorylated (activates), PDPK1_phosphorylated_CELL (sa213) (activates)
   PMID:18813292
- MAPK1/3_phosphorylated_phosphorylated_CELL: level 1 if sa203 = 1 and sa201 = 1; otherwise 0
   inputs: MAPK3_phosphorylated_phosphorylated (activates), MAPK1_phosphorylated_phosphorylated (activates)
   CCK2R_MAPK PMID: 9230117 cell type: AR42J cells CCK2R_MAPK PMID: 12488236 cell type: AGS PMID: 9324163 cell type: AR42J,CHO CCK2R_ERK1/2 PMID: 12239223 cell type: RIE PMID: 15153424 CCK1R_MAPK PMID: 9374631, PMID: 7943237 cell type: rat pancreatic acinar cells
- MAP2K4_phosphorylated_phosphorylated: level 1 if sa221 = 1; otherwise 0
   inputs: MAP3K11_phosphorylated_phosphorylated (activates)
   CCK2R_MLK-3_SEK1 PMID: 12239223 cell type: RIE PMID: 9003778
- MAP3K11_phosphorylated_phosphorylated: level 1 if csa78 = 1; otherwise 0
   inputs: HRAS-GTP_complex (activates)
   CCK2R_MLK3 PMID: 20150185 cell type: AGS-E
- MAPK8-10_phosphorylated_phosphorylated: level 1 if sa219 = 1 or sa775 = 1; otherwise 0
   inputs: MAP2K4_phosphorylated_phosphorylated (activates), CCK1R_CELL (sa775) (activates)
   CCK2R_SEK1_JNK cell type: CHO PMID: 12193476 Activation of JNK by gastrin is independent of p130CAS/CRKII complex, PI3K pathway and p60Src kinase but dependent on PKC and other Src isoforms. PMID: 20150185 cell type: AGS-E PMID: 12239223 cell type: RIE PMID: 9003778 PMID: 12624093 PMID: 15153424 CCK1R_JNK PMID: 8621433 Cell type: Rat pancreatic acinar cells. Upstream components of JNK activation are not identified for CCK1R.
- MAP2K6_phosphorylated_phosphorylated: level 1 if sa221 = 1; otherwise 0
   inputs: MAP3K11_phosphorylated_phosphorylated (activates)
   CCK2R_MLK-3_MKK6 PMID: 12239223 cell type: RIE PMID: 9003778
- p38MAPK_phosphorylated_phosphorylated: level 1 if sa226 = 1 or sa775 = 1; otherwise 0
   inputs: MAP2K6_phosphorylated_phosphorylated (activates), CCK1R_CELL (sa775) (activates)
   CCK2R_MKK6_p38MAPK cell type: CHO PMID: 11343700 Gastrin dependent activation of p38α-MAPK by the CCKB through a mechanism that involves PKC, intracellular calcium mobilization and Src family kinases CCK2R_MKK6_p38MAPK PMID: 12239223 cell type: RIE PMID: 9003778 CCK1R_p38MAPK PMID: 9727040, 12688372 Cell type: Rat pancreatic acinar cells. CCK1R_p38MAPK PMID: 10600754 Cell type: CHO-CCK1-R cells.
- FOS: level 1 if sa822 = 1 or (sa956 = 1 or sa957 = 1) and sa234 = 1; otherwise 0
   inputs: FOS_rna (activates), FOS_phosphorylated_phosphorylated_phosphorylated_phosphorylated_phosphorylated_phosphorylated_CELL (activates), PP2A (activates), PP2B_NUCLEUS (sa957) (activates)
   PMID: 15136564
- FOS_phosphorylated_phosphorylated_phosphorylated_phosphorylated_phosphorylated_phosphorylated_CELL: level 1 if sa233 = 1 and sa217 = 1; otherwise 0
   inputs: FOS (activates), MAPK1/3_phosphorylated_phosphorylated_CELL (activates)
   CCK2R_ATF2/ERK_c-FOS PMID: 12239223 cell type: RIE
- JUN: level 1 if sa755 = 1; otherwise 0
   inputs: JUN_rna (activates)
- c-RAF / RAF1_CELL (sa242): level 1 if sa241 = 1; otherwise 0
   inputs: RAF (activates)
- B-Raf_CELL (sa243): level 1 if sa241 = 1; otherwise 0
   inputs: RAF (activates)
- A-Raf_CELL (sa244): level 1 if sa241 = 1; otherwise 0
   inputs: RAF (activates)
- c-RAF / RAF1_CELL (sa245): level 1 if (sa38 = 1 or csa78 = 1) and sa242 = 1; otherwise 0
   inputs: c-RAF / RAF1_CELL (sa242) (activates), PKC (activates), HRAS-GTP_complex (activates)
   CCK2R_Ras_Raf-1 PMID: 7794806 Rat-1 fibroblast gastrin activates Raf-1 kinase. PMID: 15520807 CCK1R_PKC-theta_c-RAF-1 PMID: 21810446 Rat pancreatic acinar cells.
- B-Raf_CELL (sa246): level 1 if sa243 = 1 and csa78 = 1; otherwise 0
   inputs: B-Raf_CELL (sa243) (activates), HRAS-GTP_complex (activates)
   PMID: 15520807 PMID: 15710605
- A-Raf_CELL (sa247): level 1 if (sa643 = 1 or csa78 = 1) and sa244 = 1; otherwise 0
   inputs: A-Raf_CELL (sa244) (activates), PKC_theta__phosphorylated (activates), HRAS-GTP_complex (activates)
   CCK1R_PKC-theta_A-RAF PMID: 21810446 PMID: 15520807 PMID: 15710605 Cell type: Rat pancreatic acinar cells.
- STAT3_phosphorylated_phosphorylated_CELL (sa323): level 1 if sa180 = 1; otherwise 0
   inputs: STAT3_phosphorylated_phosphorylated_CELL (sa180) (activates)
   CCK2R_JAK2_STAT3 PMID: 15640156 cell type: AR42J, ElasCCK2 mice, COS-7 Gastrin-CCK2R activates JAK2 via Gq.STAT3 is activated by phosphorylation in response to gastrin and translocate from cytoplasm to nucleus. CCK2R_STAT3 PMID:15530849 cell type: IEC6 cells
- STAT3_phosphorylated_phosphorylated_NUCLEUS: level 1 if sa323 = 1; otherwise 0
   inputs: STAT3_phosphorylated_phosphorylated_CELL (sa323) (activates)
   CCK2R_JAK2_STAT3 PMID: 15640156 cell type: AR42J, ElasCCK2 mice, COS-7 Gastrin-CCK2R activates JAK2 via Gq.STAT3 is activated by phosphorylation in response to gastrin and translocate from cytoplasm to nucleus.
- MAPK1/3_phosphorylated_phosphorylated_NUCLEUS: level 1 if sa217 = 1; otherwise 0
   inputs: MAPK1/3_phosphorylated_phosphorylated_CELL (activates)
   CCK2R_MAPK PMID: 9230117 cell type: AR42J cells CCK2R_MAPK PMID: 12488236 cell type: AGS PMID: 9324163 cell type: AR42J,CHO CCK2R_ERK1/2 PMID: 12239223 cell type: RIE PMID: 15153424
- RSK1/2_phosphorylated_phosphorylated_phosphorylated_phosphorylated_phosphorylated_phosphorylated: level 1 if sa214 = 1; otherwise 0
   inputs: RSK1/2_phosphorylated_phosphorylated_phosphorylated_phosphorylated_phosphorylated (activates)
   PMID:18813292
- ATF2_phosphorylated_phosphorylated_NUCLEUS: level 1 if sa753 = 1; otherwise 0
   inputs: ATF2_phosphorylated_phosphorylated_CELL (activates)
- CREB1_phosphorylated: level 1 if sa329 = 1 or sa842 = 1 or csa33 = 1; otherwise 0
   inputs: RSK1/2_phosphorylated_phosphorylated_phosphorylated_phosphorylated_phosphorylated_phosphorylated (activates), PKA-C_alpha_/_beta_/_gamma__NUCLEUS (activates), NFKB1/RELA heterodimer_complex (activates)
   CCK2R_CREB PMID: 9852054 cell type: AGS-B Gastrin activates phosphorylation of CREB at S133. PMID:9770464 PMID:18813292 PMID: 19074642 CCK1R_PKA-C_CREB PMID: 7935349 Cell type: Wistar rat thyroid follicular cells Ser133@CREB is phosphorylated by PKA. PMID: 9597751
- ELK1: level 1 if sa334 = 1 and sa959 = 1; otherwise 0
   inputs: ELK1_phosphorylated (activates), PP2B_NUCLEUS (sa959) (activates)
   PMID: 10329725
- ELK1_phosphorylated: level 1 if sa333 = 1 and sa326 = 1; otherwise 0
   inputs: ELK1 (activates), MAPK1/3_phosphorylated_phosphorylated_NUCLEUS (activates)
   CCK2R_ERK1/2_ELK-1 PMID: 12239223 cell type: RIE CCK2R_ERK_ELK-1 PMID: 20843811 cell type: Rat PSC Gastrin and CCK induce ERK mediated ELK-1 phosphorylation at Ser383 CCK1R_ERK_ELK-1 PMID: 20843811 cell type: Rat PSC
- EGR1_phosphorylated: level 1 if sa217 = 1; otherwise 0
   inputs: MAPK1/3_phosphorylated_phosphorylated_CELL (activates)
   CCK2R_ERK1/2_EGR1 PMID: 15611055 cell type: InR1G9
- FOS_phosphorylated_phosphorylated_phosphorylated_phosphorylated_phosphorylated_phosphorylated_NUCLEUS: level 1 if sa234 = 1; otherwise 0
   inputs: FOS_phosphorylated_phosphorylated_phosphorylated_phosphorylated_phosphorylated_phosphorylated_CELL (activates)
- JUN_phosphorylated_phosphorylated: level 1 if sa236 = 1 and sa222 = 1; otherwise 0
   inputs: JUN (activates), MAPK8-10_phosphorylated_phosphorylated (activates)
   CCK2R_JNK_c-Jun PMID: 12239223 cell type: RIE PMID: 7935387
- SP1_phosphorylated: level 1 if sa326 = 1; otherwise 0
   inputs: MAPK1/3_phosphorylated_phosphorylated_NUCLEUS (activates)
   CCK2R_ERK1/2_SP1 PMID: 17889508 cell type: AGS-B Gastrin leads to phosphorylation of SP1 via ERK1/2 dependent pathway
- SP3: level 1 if sa326 = 1; otherwise 0
   inputs: MAPK1/3_phosphorylated_phosphorylated_NUCLEUS (activates)
- MEF2: level 1 if sa355 = 1 or sa356 = 1 or sa357 = 1 or sa990 = 1 or sa227 = 1; otherwise 0
   inputs: MEF2D (activates), MEF2C (activates), MEF2B (activates), MAPK7_phosphorylated_phosphorylated_NUCLEUS (activates), p38MAPK_phosphorylated_phosphorylated (activates)
   CCK2R_ERK5/p38MAPK_MEF2 PMID:16376520 cell type: RIE-cells gastrin leads to activation of MEF2B, MEF2C, and MEF2D TFs via ERK5 and p38MAPK dependent pathways
- PAI2_rna: level 1 if (sa332 = 1 or csa34 = 1) and sa821 = 0; otherwise 0
   inputs: CREB1_phosphorylated (activates), AP1 (FOS+JUN)_complex (activates), MEN1_NUCLEUS (sa821) (inhibits)
   CCK2R_AP1_PAI2 PMID: 12105855,PMID: 14996729,PMID: 19074642 cell type: AGS-G Gastrin stimulates PAI-2 gene expression via PKC, MAPK, NFkB, CREB, AP-1 and RhoA dependent pathways. Menin inhibits expression of PAI-2 in response to gastrin.
- HBEGF_rna: level 1 if csa34 = 1; otherwise 0
   inputs: AP1 (FOS+JUN)_complex (activates)
   CCK2R_HB-EGF PMID: 9207188 cell type:Male Sprague-Dawley rats PMID: 9869605 RGM1,RGaR9,guinea pig parietal cells
- TFF1_rna: level 1 if sa347 = 1; otherwise 0
   inputs: SP3 (activates)
   CCK2R_SP3_TFF1 PMID: 12891554 cell type: AGS-G, INS-GAS, GAS-KO Gastrin activates TFF1 gene expression via SP3 TF through PKC, Ca2+ and ERK dependent pathway.
- TFF2_rna: level 1 if sa326 = 1; otherwise 0
   inputs: MAPK1/3_phosphorylated_phosphorylated_NUCLEUS (activates)
   CCK2R_MAPK_TFF2 PMID: 17332476 cell type: AGS-E, INS-GAS Gastrin increases expression of TFF-2 in vitro and in vivo. Gastrin activates TFF-2 through PKC, MAPK and PI3K dependent and EGFR independent pathway.
- VMAT2_rna: level 1 if sa346 = 1 or sa332 = 1; otherwise 0
   inputs: SP1_phosphorylated (activates), CREB1_phosphorylated (activates)
   CCK2R_SP1/CREB_VMAT2 PMID: 11459816 cell type: ECL-cells Gastrin activates VMAT-2 at mRNA and protein level via Sp1 and CREB. CCK2R_VMAT2 PMID: 17442673 cell type: AGS-G
- CHGA_rna: level 1 if sa346 = 1 or sa336 = 1 or sa332 = 1; otherwise 0
   inputs: SP1_phosphorylated (activates), EGR1_phosphorylated (activates), CREB1_phosphorylated (activates)
   CCK2R_SP1_CgA PMID: 9852054,PMID: 12456801,PMID: 17889508 cell type:AGS-B CCK2R_CREB_CgA PMID: 9852054,PMID: 12456801,PMID: 17889508 cell type:AGS-B CCK2R_EGR1_CgA PMID: 12456801 cell type:AGS-B Gastrin dependent activation of CgA is dependent on binding of EGR1, SP1 and CREB TFs to the gastrin response element in promoter of CgA.
- Migration_phenotype_CELL (sa440): level 1 if sa152 = 1 or csa20 = 1 or sa323 = 1; otherwise 0
   inputs: JAK2_phosphorylated_phosphorylated_phosphorylated (activates), PI3K Class I_complex (activates), STAT3_phosphorylated_phosphorylated_CELL (sa323) (activates)
   CCK2R_JAK2_cell migration PMID: 15530849 cell type: IEC6 cells CCK2R_STAT3_cell migration PMID: 15530849 cell type: IEC6 cells
- ICER: level 1 if sa332 = 1; otherwise 0
   inputs: CREB1_phosphorylated (activates)
   CCK2R_CREB_ICER PMID: 10660591 cell type: AR42J Gastrin and CCK stimulate expression of ICER downstream of CREB.
- CCK1R_CELL (sa449): level 1 if csa39 = 1; otherwise 0
   inputs: CCK-CCK1R_complex (activates)
   CCK1R_recycling PMID: 9169450 Cell type: HeLa, CHO, COS-1 CCK is degraded in lysosomes, CCK1R is recycled to the surface, with an average time of 60 min.
- Adenylate_br_ cyclase: level 1 if csa46 = 1; otherwise 0
   inputs: G_alpha_S__complex (activates)
   CCK1R_GalphaS_Adenylate cyclase PMID: 9083028 Cell type: CCKAR-HEK293 CCK1R_Adenylate cyclase Guinea pig pancreatic acinar cells. PMID: 198332 CCK-8, CCK-33 and CCK-39 stimulates adenuylate cyclase in guinea pig pancreas PMID: 7935349 Gs activates adenylyl cyclase. PMID: 11264454 9 AC isoforms/genes exis, and 2 splice forms of AC8.
- cAMP_simple_molecule_CELL (sa472): level 1 if sa473 = 1 and sa471 = 1; otherwise 0
   inputs: ATP_simple_molecule (activates), Adenylate_br_ cyclase (activates)
   CCK1R_cAMP PMID: 8238528 Cell type: CHO-CCK1R CCK-8 stimulates cAMP production in CHO-CCK1R-cells.
- G_beta_gamma__CELL (sa483): level 1 if csa47 = 1 and sa775 = 1; otherwise 0
   inputs: G_alpha_s_beta_gamma__complex (activates), CCK1R_CELL (sa775) (activates)
   CCK1R_GalphaS PMID: 9083028 Cell type: CCK1R-HEK293 CCK1R activates adenylyl cyclase through Gs coupling in HEK-293 cells.
- Survival_phenotype: level 1 if csa71 = 1; otherwise 0
   inputs: FAK2-SRC complex_complex_CELL (csa71) (activates)
   PMID: 20001213
- Proliferation_phenotype: level 1 if csa71 = 1; otherwise 0
   inputs: FAK2-SRC complex_complex_CELL (csa71) (activates)
   PMID: 20001213
- Migration_phenotype_CELL (sa517): level 1 if csa71 = 1; otherwise 0
   inputs: FAK2-SRC complex_complex_CELL (csa71) (activates)
   PMID: 20001213
- G17_sulfated: level 1 if csa55 = 1; otherwise 0
   inputs: active CCK2R/Beta-arrestin complex_complex (activates)
   CCK2R recycling PMID: 21156802 cell type: HEK293 PMID: 18184106
- CCK2R_phosphorylated_phosphorylated_phosphorylated_phosphorylated_phosphorylated_phosphorylated_phosphorylated_phosphorylated_phosphorylated_phosphorylated_phosphorylated_phosphorylated_CELL (sa561): level 1 if sa563 = 1; otherwise 0
   inputs: CCK2R (activates)
- CCK2R: level 1 if csa55 = 1; otherwise 0
   inputs: active CCK2R/Beta-arrestin complex_complex (activates)
   CCK2R recycling PMID: 21156802 cell type: HEK293 PMID: 18184106
- G_beta_gamma__CELL (sa572): level 1 if csa57 = 1 and sa775 = 1; otherwise 0
   inputs: G_alpha_13_beta_gamma__complex (activates), CCK1R_CELL (sa775) (activates)
   CCK1R_G-alpha-13 PMID: 12853286 Cell type: CCK1R-NIH3T3 CCK stimulates G_alpha_13 in NIH3T3 cells stably transfected with CCK1R, and this activation leads to activation of RhoA, and is probably also the mechanism responsible for the activation of Rac and Cdc42 by CCK.
- Ca^2+_ion: level 1 if sa978 = 1; otherwise 0
   inputs: TPC1/2 (activates)
   PMID: 20870729 NAADP mobilizes Ca^2+ by targeting a two-pore channel.
- NAADP_simple_molecule: level 1 if sa614 = 1 and sa986 = 1; otherwise 0
   inputs: NADP_simple_molecule (activates), CD38_Lysosome (activates)
   PMID: 20870729
- CD38_CELL: level 1 if sa620 = 1; otherwise 0
   inputs: cGMP_simple_molecule (activates)
   CCK1R_ADP-ribosyl cyclase PMID: 12807891 Cell type: Rat pancreatic acinar cells. Stimulation of rat pancreatic acinar cells with CCK activates cytosolic ADP-ribosyl cyclase activity, most likely mediated by cGMP.
- cGMP_simple_molecule: level 1 if sa619 = 1 and sa624 = 1; otherwise 0
   inputs: GMP_simple_molecule (activates), Guanylate_br_ cyclase (activates)
   CCK1R_Guanylate cyclase_GMP PMID: 10544187 Cell type: CHO-K1 Guanylate cyclase converts GMP to cGMP in CHO-K1 cells (with CCKAR) in response to CCK stimulation.
- cGK 1: level 1 if sa624 = 1; otherwise 0
   inputs: Guanylate_br_ cyclase (activates)
   PMID: 7721818 cGMP activates cGMP dependent kinase type I_alpha_, but the effect of this is unknown for CCK-stimulation. It is shown that cGK does not phosphorylate the G-protein coupled subunits responsible for CCK signalling.
- Guanylate_br_ cyclase: level 1 if sa625 = 1; otherwise 0
   inputs: NO_simple_molecule (activates)
   CCK1R_NO_Guanlyate cyclase PMID: 21335096 Cell type: Rat pancreatic acinar cells Stimulation of rat pancreatic acinar cells (CCK1R) with CCK-8 causes NO to mobilize from internal store through activation of guanylate cyclase, with resultant cGMP production.
- L-Citrulline_simple_molecule: level 1 if sa630 = 1 and sa628 = 1; otherwise 0
   inputs: L-Arg_simple_molecule (activates), NOS1 (activates)
   PMID: 22300432 NO synthases catalyze NO production from L-Arg in two consecutive steps, with NO and L-citrulline being the end result.
- NOS1: level 1 if sa629 = 1; otherwise 0
   inputs: SHP-2_phosphorylated (activates)
   CCK1R_Gbeta1_SHP-2 PMID: 10544187 Cell type: CHO-K1 In CHO-K1 cells (with CCKAR) SHP-2 associates with the G-_beta_1 subunit, becomes activated, and then dephosphorylates neuronal NOS through a direct association. nNOS is activated by dephosphorylation. PMID: 16984226 In HEK293 cells RSK1-mediated (ribosomal S6 kinase 1) phosphorylation of S847 inhibits nNOS.
- SHP-2_phosphorylated: level 1 if sa634 = 1 and sa775 = 1 or sa634 = 1 and sa22 = 1; otherwise 0
   inputs: SHP-2 (activates), CCK1R_CELL (sa775) (activates), CCK2R_phosphorylated_phosphorylated_phosphorylated_phosphorylated_phosphorylated_phosphorylated_phosphorylated_phosphorylated_phosphorylated_phosphorylated_phosphorylated_phosphorylated_CELL (sa22) (activates)
   CCK1R_Gbeta_SHP-2 PMID: 10544187 Cell type: CHO-K1 cells. CCK-8 stimulation of CHO-K1 cells (with CCK1R) causes SHP-2 to associate with the G-beta1 subunit, activating SHP-2, which then dephosphorylates nNOS, and thus activating nNOS. CCK2R-SHP2 PMID: 16963136 cell type:COS-7, NIH-3T3, AR42J Y438 phosphorylated residue of CCK2R ineracts and phosphorylates SHP-2 at Y580
- cADPR_simple_molecule: level 1 if sa616 = 1 and sa617 = 1 and sa612 = 0; otherwise 0
   inputs: NAD^+_simple_molecule (activates), CD38_CELL (activates), Glucose_simple_molecule_CELL (sa612) (inhibits)
   CCK1R_ADP-ribosyl cyclase_NAD+ PMID: 12807891 Cell type: Rat pancreatic acinar cells. Cytosolic ADP-ribosyl cyclase converts NAD+ to cADPR in rat pancreatic acinar cells. PMID: 9705935 High intracellular glucose levels prevents cADPR from evoking Ca2+-spiking.

This is Executable_file_for_cholocystokinin_model_BCC (SBML model, repository soli/trap-spaces-as-siphons).

Organism: Homo sapiens (part 3 of 4)